Lipoprotein metabolism

Organism: Homo sapiens
Source: Reactome R-HSA-174824; GO: plasma lipoprotein particle organization (GO:0071827)

Because of their hydrophobicity, lipids are found in the extracellular spaces of the human body primarily in the form of lipoprotein complexes. Chylomicrons form in the small intestine and transport dietary lipids to other tissues in the body. Very low density lipoproteins (VLDL) form in the liver and transport triacylglycerol synthesized there to other tissues of the body. As they circulate, VLDL are acted on by lipoprotein lipases on the endothelial surfaces of blood vessels, liberating fatty acids and glycerol to be taken up by tissues and converting the VLDL first to intermediate density lipoproteins (IDL) and then to low density lipoproteins (LDL). IDL and LDL are cleared from the circulation via a specific cell surface receptor, found in the body primarily on the surfaces of liver cells. High density lipoprotein (HDL) particles, initially formed primarily by the liver, shuttle several kinds of lipids between tissues and other lipoproteins. Notably, they are responsible for the so-called reverse transport of cholesterol from peripheral tissues to LDL for return to the liver.
Three aspects of lipoprotein function are currently annotated in Reactome: chylomicron-mediated lipid transport, LDL endocytosis and degradation, and HDL-mediated lipid transport, each divided into assembly, remodeling, and clearance subpathways.

Parent pathway: Transport of small molecules
Sub-pathways:
- Plasma lipoprotein assembly
- Plasma lipoprotein clearance
- Plasma lipoprotein remodeling

Members (sub-pathways included) (77): 6744, 7343, A2M, ABCA1, ABCG1, ALB, AMN, ANGPTL3, ANGPTL4, ANGPTL8, AP2A1, AP2A2, AP2B1, AP2M1, AP2S1, APOA1, APOA2, APOA4, APOA5, APOB, APOBR, APOC1, APOC2, APOC3, APOC4, APOE, APOF, BMP1, CES3, CETP, CIDEC, CLTA, CLTC, CREB3L3, CUBN, FGF21, FURIN, GPIHBP1, HDLBP, LCAT, LDLR, LDLRAP1, LIPA, LIPC, LIPG, LMF1, LMF2, LPA, LPL, LSR, MBTPS1, MBTPS2, MTTP, MYLIP, NCEH1, NPC1, NPC2, NR1H2, NR1H3, P4HB, PCSK5, PCSK6, PCSK9, PLTP, PRKACA, PRKACB, PRKACG, RPS27A, SAR1B, SCARB1, SOAT1, SOAT2, UBA52, UBB, UBC, VLDLR, ZDHHC8